EC 2.4.1.25: 4-alpha-glucanotransferase (BRENDA) (part 5 of 9)
Reaction: Transfers a segment of a (1->4)-alpha-D-glucan to a new position in an acceptor, which may be glucose or a (1->4)-alpha-D-glucan

Protein in Thermus brockianus: studied in [Bang 2006]; Q2VJA0 [Jung 2011, Leoni 2021, Krusong 2022]
Reaction and mechanism in Thermus brockianus: Transfers a segment of a (1->4)-alpha-D-glucan to a new position in an acceptor, which may be glucose or a (1->4)-alpha-D-glucan (reactions catalyzed by 4alpha-GTases: disproportionation, transglycosylation, and cyclization, overview) [Leoni 2021]
Substrates and products in Thermus brockianus: the enzyme reacts with small oligosaccharides, especially maltotriose, to form various maltooligosaccharides by using its disproportionating activity [Bang 2006]; maltotriose -> maltooligosaccharides [Jung 2011]; amylomaltases (4-alpha-glucanotransferases) are enzymes which can perform a double-step catalytic process, resulting in a transglycosylation reaction. They hydrolyse glucosidic bonds of alpha-1,4'-D-glucans and transfer the glucan portion with the newly available anomeric carbon to the 4'-position of an alpha-1,4'-D-glucan acceptor. The intramolecular reaction produces a cyclic alpha-1,4'-glucan. Enzyme specific activity of amylomaltase from Thermus brockianus decreases from maltotriose to maltoheptaose [Leoni 2021]
KM in Thermus brockianus: 2 mM for maltotriose (wild-type, pH 6.0, 70°C) [Jung 2011]; 5.8 mM for maltotriose (mutant F251G, pH 6.0, 70°C) [Jung 2011]; 9.5 mM for maltotriose (mutant W258G, pH 6.0, 70°C) [Jung 2011]; 165 mM for maltotriose (mutant Q256G, pH 6.0, 70°C) [Jung 2011]
kcat in Thermus brockianus: 0.0017 s-1 for maltotriose (mutant F251G, pH 6.0, 70°C) [Jung 2011]; 0.005 s-1 for maltotriose (mutant W258G, pH 6.0, 70°C) [Jung 2011]; 0.015 s-1 for maltotriose (wild-type, pH 6.0, 70°C) [Jung 2011]; 0.08 s-1 for maltotriose (mutant Q256G, pH 6.0, 70°C) [Jung 2011]
kcat/KM in Thermus brockianus: 0.00035 mM-1 s-1 for maltotriose (mutant F251G, pH 6.0, 70°C) [Jung 2011]; 0.00048 mM-1 s-1 for maltotriose (mutant Q256G, pH 6.0, 70°C) [Jung 2011]; 0.00048 mM-1 s-1 for maltotriose (mutant W258G, pH 6.0, 70°C) [Jung 2011]; 0.007 mM-1 s-1 for maltotriose (wild-type, pH 6.0, 70°C) [Jung 2011]
Specific activity in Thermus brockianus: 17734 µmol/min/mg (pH 6.0, 70°C, disproportionation activity) [Krusong 2022]
Function in Thermus brockianus: evolution (the enzyme belongs to the glycoside hydrolase family 77, GH77. Comparisons of enzyme sequences, structure-function relationships, and different structure type groups, overview) [Leoni 2021]; metabolism (amylomaltases in prokaryotes are involved in glycogen degradation and maltose metabolism) [Leoni 2021]; physiological function (amylomaltases (4-alpha-glucanotransferases) are enzymes which can perform a double-step catalytic process, resulting in a transglycosylation reaction. They hydrolyse glucosidic bonds of alpha-1,4'-D-glucans and transfer the glucan portion with the newly available anomeric carbon to the 4'-position of an alpha-1,4'-D-glucan acceptor. The intramolecular reaction produces a cyclic alpha-1,4'-glucan) [Leoni 2021]; evolution (members of 4alphaGTases include amylomaltases from microorganisms and disproportionation enzymes (D-enzymes) from plants and algae, as well as the bacterial cyclodextrin glucanotransferases (CGTases, EC 2.4.1.19). 4alphaGTases belong to the glycoside hydrolase GH13, GH57, and GH77 families as classified by the CAZy database. Pyrobaculum aerophilum amylomaltase belongs to GH77) [Krusong 2022]; physiological function (4-alpha-glucanotransferases (4alphaGTases) catalyze a hydrolysis of an alpha-1,4-linkage and a transfer of a (1,4)-alpha-D-glucan to an acceptor. The intermolecular transglycosylation or disproportionation reaction results in longer chain linear oligosaccharides, while the intramolecular transglycosylation or cyclization reaction produces large-ring cyclodextrins (LR-CDs) or cycloamyloses (CAs), which is a dominant feature in this group. Large-ring cyclodextrin (LR-CD) or cycloamylose (CA) are cyclic (1,4)-alpha-D-glucan polymers consisting of nine or more glucose units, a higher degree of polymerization (DP) than well-known cyclodextrins (alpha-, beta-, and gamma-cyclodextrins (CDs) or CD6, CD7, and CD8). LR-CDs can be produced from starch or linear amylose by an enzymatic reaction of 4alphaGTases, especially the amylomaltases and D-enzymes) [Krusong 2022]
Variants in Thermus brockianus: F251G (mutation results in significantly lower glucose production but increased maltose production from maltopentose substrates, showing an altered substrate-binding affinity) [Jung 2011]; Q256G (mutation results in increased Km for maltotriose and a sharp decrease of the transglycosylation factor for maltose) [Jung 2011]; W258G (mutant shows neither cyclization nor coupling activity, suggesting that residue Trp258 plays an essential role in all catalytic activities including hydrolysis and transglycosylation activities) [Jung 2011]
Molecular weight in Thermus brockianus: 57220 Da (calculated from sequence) [Bang 2006]
pH optimum in Thermus brockianus: 6 [Bang 2006]; 6 (disproportionation activity) [Krusong 2022]
Temperature optimum in Thermus brockianus: 70 °C [Bang 2006]; 70-75 °C [Leoni 2021]; 70 °C (disproportionation activity) [Krusong 2022]
Crystal structure in Thermus brockianus: to 2.3 A resolution. Structure shows a pattern of conformational flexibility in the 250s loop with higher B-factor. The conformational flexibility of the loop may be involved in substrate binding in the GH77 family [Jung 2011]; crystal structure analysis (PDB ID 2X1I), structure comparisons, detailed overview [Leoni 2021]
Cloning in Thermus brockianus: overexpressed in Escherichia coli BL21 [Bang 2006]
Application in Thermus brockianus: potential industrial application of amylomaltases from extremophilic Bacteria and Archaea, overview [Leoni 2021]; synthesis (starch modifications and synthesis of cycloamyloses (CAs) for applicative purposes, detailed overview) [Leoni 2021]
Names used in Thermus brockianus: 4alpha-GTase [Leoni 2021]; amylomaltase [Leoni 2021, Krusong 2022]; MalQ [Leoni 2021, Krusong 2022]; prokaryotic 4-alpha-glucanotransferase [Leoni 2021, Krusong 2022]; 4alphaGTase [Krusong 2022]; TBGT [Krusong 2022]

Protein in Saccharolobus solfataricus: ATCC 35092 [Park 2007a]; gene treX [Kang 2008, Park 2008]; orf c06021 (P95868) [Woo 2008]
Natural substrates and products in Saccharolobus solfataricus: the enzyme is involved in glycogen metabolism by selective cleavage of the outer side chain [Park 2008]
Substrates and products in Saccharolobus solfataricus: maltose + beta-cyclodextrin -> 6-O-alpha-maltosyl-beta-cyclodextrin (condensation reaction mechanism, overview; product: mass spectrometric product identification) [Kang 2008]; maltose + maltosyl-beta-cyclodextrin -> ? [Kang 2008]; synthesis of di-O-alpha-maltosyl-beta-cyclodextrin from 6-O-alpha-maltosyl-beta-cyclodextrin via a transglycosylation reaction, TreX transfers the maltosyl residue of a G2-beta-cyclodextrin to another molecule of G2-beta-cyclodextrin by forming an alpha-1,6-glucosidic linkage. TreX shows specificity for a branched glucosyl chain bigger than DP2 and no activity toward glucosyl-beta-cyclodextrin, transglycosylation reaction mechanism, overview [Kang 2008]; the enzyme exhibits hydrolyzing activity toward alpha-1,6-glycosidic linkages of amylopectin, glycogen, pullulan, and other branched substrates, glycogen is the preferred substrate, TreX shows high specificity for hydrolysis of maltohexaosyl alpha-1,6-beta-cyclodextrin, and high activity in 4-alpha-sulfoxide-glucantransferase activity transferring alpha-1,4-glucan oligosaccharides from one chain to another. The enzyme tetramer shows a 4fold higher catalytic activity than the dimer. The enzyme catalyzes intramolecular transglycosylation of maltooligosacchrides, i.e. disproportionation to produce linear alpha-1,4-glucans, as well as intramolecular transglycosylation of glycogen [Park 2008]; TreX from Sulfolobus solfataricus shows dual activities for alpha-1,4-transferase, EC 2.4.1.25 and alpha-1,6-glucosidase, EC 3.2.1.68, bifunctional mechanism, substrate maltotriose, overview. TreX exhibits two different active-site configurations depending on its oligomeric state [Woo 2008]
Activators (+) in Saccharolobus solfataricus: DMSO (increases the enzyme's hydrolytic activity) [Park 2008]
Inhibitors (-) in Saccharolobus solfataricus: beta-cyclodextrin (a mixed-type inhibitor) [Kang 2008]
Ki in Saccharolobus solfataricus: 0.0556 mM for beta-cyclodextrin (pH 5.5, 75°C, recombinant His-tagged enzyme) [Kang 2008]
KM in Saccharolobus solfataricus: 1.591 mM for maltosyl-beta-cyclodextrin (pH 5.5, 75°C) [Kang 2008]
kcat in Saccharolobus solfataricus: 0.0113 s-1 for maltosyl-beta-cyclodextrin (pH 5.5, 75°C) [Kang 2008]
Variants in Saccharolobus solfataricus: mutations in the N-terminal region result in a sharp increase in alpha-1,4-transferase activity and a reduced level of alpha-1,6-glucosidase activity, overview [Woo 2008]
Subunits in Saccharolobus solfataricus: x * 83000, SDS-PAGE [Park 2007a]; dimer (at pH 7.0, gel filtration and analytical sedimentation ultracentrifugation) [Park 2008]; dimer or tetramer (at pH 5.5, gel filtration and analytical sedimentation ultracentrifugation) [Park 2008]; the tetramer shows a 4fold higher catalytic activity than the dimer [Park 2008]; tetramer (at pH 5.5-6.5 in presence of DMSO, gel filtration and analytical sedimentation ultracentrifugation) [Park 2008]; dimer or tetramer (the enzyme exists in two oligomeric states in solution, as a dimer and tetramer) [Woo 2008]; the structural lid, amino acids 99-97, at the active site generated by the tetramerization is closely associated with the bifunctionality and in particular with the alpha-1,4-transferase activity [Woo 2008]
Molecular weight in Saccharolobus solfataricus: 83000 Da (x * 83000, SDS-PAGE) [Park 2007a]
pH optimum in Saccharolobus solfataricus: 5.5 [Park 2007a, Park 2008]; 5.5 (assay at) [Kang 2008, Woo 2008]
Temperature optimum in Saccharolobus solfataricus: 75 °C [Park 2007a, Park 2008]; 70-75 °C (assay at) [Kang 2008]; 40 °C (assay at) [Woo 2008]
Crystal structure in Saccharolobus solfataricus: TreX in complex with an acarbose ligand, microbatch method under oil at 18°C, dimeric crystal from 16% PEG 8000, 0.2 M NaCl, and 0.1 M CHES buffer, pH 9.5, tetrameric crystal form from 2.2 M ammonium phosphate and 0.1 M Tris-HCl buffer, pH 8.5. For the acarbose intermediate complex crystal, 0.1% acarbose is added to the protein, followed by incubation for 1 h prior to the setup of the crystal in 8% PEG 3000, 0.2M lithium sulfate, and 0.1 M imidazole buffer, pH 8.0, cyroprotection by 20% glycerol in mother liquor, in both crystal forms, the asymmetric unit consists of one dimer, X-ray diffraction structure determination and analysis at 2.8-3.0 A resolution [Woo 2008]
Cloning in Saccharolobus solfataricus: expressed in Escherichia coli MC1061 as a 6*His tagged protein [Park 2007a]; expression of His-tagged enzyme in Escherichia coli strain MC1061 [Kang 2008]; gene treX, cloning from the trehalose biosynthesis gene cluster, expression of the His-tagged enzyme in Escherichia coli [Park 2008]; expression of wild-type and mutant enzymes in Escherichia coli, sequence comparison [Woo 2008]
Purification in Saccharolobus solfataricus: recombinant His-tagged enzyme from Escherichia coli strain MC1061 by nickel affinity chromatography [Kang 2008]; recombinant wild-type and mutant enzymes from Escherichia coli by nickel affinity chromatography [Woo 2008]
Application in Saccharolobus solfataricus: synthesis (the enzyme is useful in the enzymatic synthesis of dimaltosyl-beta-cyclodextrin via a transglycosylation reaction) [Kang 2008]
Names used in Saccharolobus solfataricus: TreX (enzyme displays isoamylase and 4-alpha-glucanotransferase activity) [Park 2007a]; debranching enzyme [Kang 2008, Park 2008]; TreX [Kang 2008, Park 2008, Woo 2008]; alpha-1,4-transferase [Woo 2008]

Protein in Thermus scotoductus: studied in [Lee 2008a, Choi 2010]; strain ATCC 27978 [Lee 2008b, Seo 2007]; A0A430UEB1 [Leoni 2021, Krusong 2022]
Reaction and mechanism in Thermus scotoductus: Transfers a segment of a (1->4)-alpha-D-glucan to a new position in an acceptor, which may be glucose or a (1->4)-alpha-D-glucan (reactions catalyzed by 4alpha-GTases: disproportionation, transglycosylation, and cyclization, overview) [Leoni 2021]
Substrates and products in Thermus scotoductus: the enzyme acts on rice starch and amylopectin, the alpha-1,4 glucosidic linkage of the segment between amylopectin clusters is hydrolyzed with a rearrangement in the side-chain length distribution, the highly branched amylopectin cluster, HBAPC, and highly branched amylose, HBA contain significant numbers of branched maltooligosaccharide side chains, HBAPC and HBA show higher water solubility and stability against retrogradation than amylopectin clusters or branched amylose, overview [Lee 2008a]; the enzyme acts on rice starch and modulates the starch concerning concentration, flow behavior, gel strength, and melting and gelling kinetics. As the level of enzyme decreases and the starch concentration increases, gelation time decreases and the final gel strength increased significantly. Regardless of treatment variables, all the modified starch gels melt at similar temperature, dynamic rheological behavior of enzyme-treated rice starch paste, overview [Lee 2008b]; rice cake production using a thermostable 4-alpha-glucanotransferase from Thermus scotoductus, starch molecular fine structure, texture, and retrogradation, the number of shorter side chains increases, whereas the number of longer side chains decreases through the disproportionation reaction of TSalphaGTase, amylose and malto-oligosaccharide contents are altered, molecular weight of rice starch, overview [Seo 2007]; maltosyl-alpha-(1->6)-puerarin -> ? (i.e. maltosyl-daidzein 8-C-glucoside; product: combined action of maltogenic amylase reactions from Bacillus stearothermophilus and 4-alpha-glucanotransferase from Thermus scotoductus increases the water solubility of puerarin, an isoflavonoid derived from Radix puerariae) [Choi 2010]; amylomaltases (4-alpha-glucanotransferases) are enzymes which can perform a double-step catalytic process, resulting in a transglycosylation reaction. They hydrolyse glucosidic bonds of alpha-1,4'-D-glucans and transfer the glucan portion with the newly available anomeric carbon to the 4'-position of an alpha-1,4'-D-glucan acceptor. The intramolecular reaction produces a cyclic alpha-1,4'-glucan. Synthesis of cycloamyloses (CAs) of small dimensions (DP of 5 and 7) is described for amylomaltase from the thermophilic bacterium Thermus scotoductus using as substrate the debranched products of amylomaize, instead of the usually used potato amylose or rice amylose [Leoni 2021]
Function in Thermus scotoductus: evolution (the enzyme belongs to the glycoside hydrolase family 77, GH77. Comparisons of enzyme sequences, structure-function relationships, and different structure type groups, overview) [Leoni 2021]; metabolism (amylomaltases in prokaryotes are involved in glycogen degradation and maltose metabolism) [Leoni 2021]; physiological function (amylomaltases (4-alpha-glucanotransferases) are enzymes which can perform a double-step catalytic process, resulting in a transglycosylation reaction. They hydrolyse glucosidic bonds of alpha-1,4'-D-glucans and transfer the glucan portion with the newly available anomeric carbon to the 4'-position of an alpha-1,4'-D-glucan acceptor. The intramolecular reaction produces a cyclic alpha-1,4'-glucan) [Leoni 2021]; evolution (members of 4alphaGTases include amylomaltases from microorganisms and disproportionation enzymes (D-enzymes) from plants and algae, as well as the bacterial cyclodextrin glucanotransferases (CGTases, EC 2.4.1.19). 4alphaGTases belong to the glycoside hydrolase GH13, GH57, and GH77 families as classified by the CAZy database. Pyrobaculum aerophilum amylomaltase belongs to GH77) [Krusong 2022]; physiological function (4-alpha-glucanotransferases (4alphaGTases) catalyze a hydrolysis of an alpha-1,4-linkage and a transfer of a (1,4)-alpha-D-glucan to an acceptor. The intermolecular transglycosylation or disproportionation reaction results in longer chain linear oligosaccharides, while the intramolecular transglycosylation or cyclization reaction produces large-ring cyclodextrins (LR-CDs) or cycloamyloses (CAs), which is a dominant feature in this group. Large-ring cyclodextrin (LR-CD) or cycloamylose (CA) are cyclic (1,4)-alpha-D-glucan polymers consisting of nine or more glucose units, a higher degree of polymerization (DP) than well-known cyclodextrins (alpha-, beta-, and gamma-cyclodextrins (CDs) or CD6, CD7, and CD8). LR-CDs can be produced from starch or linear amylose by an enzymatic reaction of 4alphaGTases, especially the amylomaltases and D-enzymes) [Krusong 2022]
Variants in Thermus scotoductus: enzymatic modification of rice starch to produce highly branched amylopectin and amylose using alpha-glucanotransferase and maltogenic amylase, overview [Lee 2008a]
pH optimum in Thermus scotoductus: 7.5 (assay at) [Lee 2008a]; 7.5 (recombinant enzyme) [Seo 2007]; 7.5 (disproportionation activity) [Krusong 2022]
Temperature optimum in Thermus scotoductus: 75 °C (assay at) [Lee 2008a, Lee 2008b]; 75 °C (recombinant enzyme) [Seo 2007]; 75 °C (disproportionation activity) [Krusong 2022]
Cloning in Thermus scotoductus: expression of His-tagged TsalphaGT in Escherichia coli strain MC1061 [Seo 2007]
Purification in Thermus scotoductus: recombinant His-tagged TsalphaGT from Escherichia coli strain MC1061 by nickel affinity chromatography to homogeneity [Seo 2007]
Application in Thermus scotoductus: food industry (thermostable 4-alpha-glucanotransferase from Thermus scotoductus is used for rice cake production) [Seo 2007]; synthesis (combination of maltogenic amylase reactions from Bacillus stearothermophilus and 4-alpha-glucanotransferase from Thermus scotoductus to increase the water solubility of puerarin, an isoflavonoid derived from Radix puerariae. The puerarin transfer products, including maltosyl-alpha-(1->6)-puerarin as a major product, are reacted with alpha-glucanotransferase in the presence of amylose. The maltosyl-alpha-(1->6)-puerarin-cycloamylose complex is formed by an elongation reaction and cyclization by alpha-glucanotransferase. The encapsulation of puerarin or glycosylated puerarin with a macrocyclic amylose is widely applicable both to improving the water solubility of the compound and stabilizing it during cold storage) [Choi 2010]; potential industrial application of amylomaltases from extremophilic Bacteria and Archaea, overview [Leoni 2021]; synthesis (starch modifications and synthesis of cycloamyloses (CAs) for applicative purposes, detailed overview) [Leoni 2021]
Names used in Thermus scotoductus: alpha-glucanotransferase [Lee 2008a]; TSalphaGT [Lee 2008a]; TS alpha GTase [Seo 2007]; alphaGT [Choi 2010]; 4alpha-GTase [Leoni 2021]; amylomaltase [Leoni 2021, Krusong 2022]; MalQ [Leoni 2021, Krusong 2022]; prokaryotic 4-alpha-glucanotransferase [Leoni 2021, Krusong 2022]; 4alphaGTase [Krusong 2022]

Protein in Thermus filiformis: studied in [Nimpiboon 2020]; A0A0K0Q020 [Leoni 2021, Krusong 2022]
Reaction and mechanism in Thermus filiformis: Transfers a segment of a (1->4)-alpha-D-glucan to a new position in an acceptor, which may be glucose or a (1->4)-alpha-D-glucan (reactions catalyzed by 4alpha-GTases: disproportionation, transglycosylation, and cyclization, overview) [Leoni 2021]
Substrates and products in Thermus filiformis: cassava starch + glycosyl acceptor -> large-ring cyclodextrins 24-29 [Nimpiboon 2020]; pea starch + glycosyl acceptor -> large-ring cyclodextrins 24-29 [Nimpiboon 2020]; amylomaltases (4-alpha-glucanotransferases) are enzymes which can perform a double-step catalytic process, resulting in a transglycosylation reaction. They hydrolyse glucosidic bonds of alpha-1,4'-D-glucans and transfer the glucan portion with the newly available anomeric carbon to the 4'-position of an alpha-1,4'-D-glucan acceptor. The intramolecular reaction produces a cyclic alpha-1,4'-glucan. Maltotriose is the most effective substrate for the Thermus filiformis enzyme, products have a degree of polymerization between 22 and 29 [Leoni 2021]; the enzyme produces oligosaccharides with degree of polymerization (DP) of DP22-DP60 from pea starch [Krusong 2022]
Specific activity in Thermus filiformis: 159 µmol/min/mg (pH 6.5, 60°C, disproportionation activity) [Krusong 2022]
Function in Thermus filiformis: evolution (the enzyme belongs to the glycoside hydrolase family 77, GH77. Comparisons of enzyme sequences, structure-function relationships, and different structure type groups, overview) [Leoni 2021]; metabolism (amylomaltases in prokaryotes are involved in glycogen degradation and maltose metabolism) [Leoni 2021]; physiological function (amylomaltases (4-alpha-glucanotransferases) are enzymes which can perform a double-step catalytic process, resulting in a transglycosylation reaction. They hydrolyse glucosidic bonds of alpha-1,4'-D-glucans and transfer the glucan portion with the newly available anomeric carbon to the 4'-position of an alpha-1,4'-D-glucan acceptor. The intramolecular reaction produces a cyclic alpha-1,4'-glucan) [Leoni 2021]; evolution (members of 4alphaGTases include amylomaltases from microorganisms and disproportionation enzymes (D-enzymes) from plants and algae, as well as the bacterial cyclodextrin glucanotransferases (CGTases, EC 2.4.1.19). 4alphaGTases belong to the glycoside hydrolase GH13, GH57, and GH77 families as classified by the CAZy database. Pyrobaculum aerophilum amylomaltase belongs to GH77) [Krusong 2022]; physiological function (4-alpha-glucanotransferases (4alphaGTases) catalyze a hydrolysis of an alpha-1,4-linkage and a transfer of a (1,4)-alpha-D-glucan to an acceptor. The intermolecular transglycosylation or disproportionation reaction results in longer chain linear oligosaccharides, while the intramolecular transglycosylation or cyclization reaction produces large-ring cyclodextrins (LR-CDs) or cycloamyloses (CAs), which is a dominant feature in this group. Large-ring cyclodextrin (LR-CD) or cycloamylose (CA) are cyclic (1,4)-alpha-D-glucan polymers consisting of nine or more glucose units, a higher degree of polymerization (DP) than well-known cyclodextrins (alpha-, beta-, and gamma-cyclodextrins (CDs) or CD6, CD7, and CD8). LR-CDs can be produced from starch or linear amylose by an enzymatic reaction of 4alphaGTases, especially the amylomaltases and D-enzymes) [Krusong 2022]
Subunits in Thermus filiformis: x * 55000, SDS-PAGE [Nimpiboon 2020]
pH optimum in Thermus filiformis: 6 [Nimpiboon 2020]; 5 (cyclization activity) [Krusong 2022]; 6.5 (disproportionation activity) [Krusong 2022]
Temperature optimum in Thermus filiformis: 60 °C [Nimpiboon 2020, Leoni 2021]; 60 °C (disproportionation activity) [Krusong 2022]; 70 °C (cyclization activity) [Krusong 2022]
Thermal stability in Thermus filiformis: 60-70 °C (the thermostability at 60-70°C in pH 6.0 potassium phosphate buffer, after 2 h of incubation time, shows approximately 70-80% remaining activity) [Nimpiboon 2020]
Cloning in Thermus filiformis: expressed in Saccharomyces cerevisiae strain FGY217 [Nimpiboon 2020]
Purification in Thermus filiformis: HisTrap affinity column chromatography [Nimpiboon 2020]
Application in Thermus filiformis: potential industrial application of amylomaltases from extremophilic Bacteria and Archaea, overview [Leoni 2021]; synthesis (starch modifications and synthesis of cycloamyloses (CAs) for applicative purposes, detailed overview) [Leoni 2021]
Names used in Thermus filiformis: 4alphaGTase [Nimpiboon 2020, Krusong 2022]; amylomaltase [Nimpiboon 2020, Leoni 2021, Krusong 2022]; 4alpha-GTase [Leoni 2021]; MalQ [Leoni 2021, Krusong 2022]; prokaryotic 4-alpha-glucanotransferase [Leoni 2021, Krusong 2022]; TfAM [Krusong 2022]

Protein in Haloquadratum walsbyi: studied in [Leoni 2021]; isolated from the crystallization pond 'Imperatrice' (36% of salinity, 30°C, pH 7.2) of the Margherita di Savoia saltern, located on the south-eastern coast of Italy on June 2017 [Leoni 2022]
Reaction and mechanism in Haloquadratum walsbyi: Transfers a segment of a (1->4)-alpha-D-glucan to a new position in an acceptor, which may be glucose or a (1->4)-alpha-D-glucan (reactions catalyzed by 4alpha-GTases: disproportionation, transglycosylation, and cyclization, overview) [Leoni 2021]
Substrates and products in Haloquadratum walsbyi: amylomaltases (4-alpha-glucanotransferases) are enzymes which can perform a double-step catalytic process, resulting in a transglycosylation reaction. They hydrolyse glucosidic bonds of alpha-1,4'-D-glucans and transfer the glucan portion with the newly available anomeric carbon to the 4'-position of an alpha-1,4'-D-glucan acceptor. The intramolecular reaction produces a cyclic alpha-1,4'-glucan [Leoni 2021]; transglycosylation activity assay using starch as donor substrate, and glucose, maltose, maltotriose, maltotetraose, maltohexaose, and maltoheptaose as acceptor substrates, starch degradation is determined by the iodine solution method. D-glucose ist the preferred acceptor substrate, higher activity also with maltose and maltohexaose, lower activity with maltotriose and maltotetraose. The activity of enzyme Hw-A is much higher than that of commercial amylase from Bacillus licheniformis [Leoni 2022]; starch + D-glucose -> ? [Leoni 2022]; starch + maltoheptaose -> ? [Leoni 2022]; starch + maltohexaose -> ? [Leoni 2022]; starch + maltose -> ? [Leoni 2022]; starch + maltotetraose -> ? [Leoni 2022]; starch + maltotriose -> ? [Leoni 2022]
Inhibitors (-) in Haloquadratum walsbyi: NaCl (80% inhibition of starch transglycosylation activity at 0.5-4 M NaCl) [Leoni 2022]
Function in Haloquadratum walsbyi: evolution (the enzyme belongs to the glycoside hydrolase family 77, GH77. Comparisons of enzyme sequences, structure-function relationships, and different structure type groups, overview) [Leoni 2021]; metabolism (amylomaltases in prokaryotes are involved in glycogen degradation and maltose metabolism) [Leoni 2021]; physiological function (amylomaltases (4-alpha-glucanotransferases) are enzymes which can perform a double-step catalytic process, resulting in a transglycosylation reaction. They hydrolyse glucosidic bonds of alpha-1,4'-D-glucans and transfer the glucan portion with the newly available anomeric carbon to the 4'-position of an alpha-1,4'-D-glucan acceptor. The intramolecular reaction produces a cyclic alpha-1,4'-glucan) [Leoni 2021]; evolution (the enzyme belongs to the glycoside hydrolase family 77, GH77, which contains specific 4-alpha-glucanotransferases identified only in plants and algae (known as disproportionating or D-enzymes) and in prokaryotes (amylomaltases). Most of the GH77 enzymes reported in CAZy are of bacterial origin, while only few are from Archaea, plants, and algae. The gene encoding the amylomaltase in halophilic archaeon Haloquadratum walsbyi is not part of any operon involved in the metabolism of maltooligosaccharides or glycogen, as it has been found in bacteria. The gene has specific insertions yet unknown in homologous genes in prokaryotes, and present only in amylomaltase genes identified in the genomes of other Haloquadratum walsbyi strains. Amylomaltases can be classified in at least four distinct groups, structural features, overview) [Leoni 2022]
pH optimum in Haloquadratum walsbyi: 5.2 [Leoni 2022]
pH range in Haloquadratum walsbyi: 5-8 (about 20% of maximal starch transglycosylation activity at pH 6.2-8.0, maximal activity at pH 5.2) [Leoni 2022]
Temperature optimum in Haloquadratum walsbyi: 70 °C [Leoni 2022]
Temperature range in Haloquadratum walsbyi: 30-70 °C (about 20% of maximal starch transglycosylation activity at 30-50°C, 80% at 60°C, and maximal activity at 70°C, loss of activity at 80°C, inactive at 90°C) [Leoni 2022]
Thermal stability in Haloquadratum walsbyi: 72 °C (Tm of enzyme Hw-A) [Leoni 2022]
Stability in Haloquadratum walsbyi: 80% loss of starch transglycosylation activity at 0.5-4 M NaCl [Leoni 2022]
Cloning in Haloquadratum walsbyi: cloning from a fosmid library, DNA and amino acid sequence determination and analysis, sequence comparisons and phylogenetic analysis and tree, real-time PCR enzyme expression analysis, recombinant expression of His5-tagged enzyme in Escherichia coli strain Origami (DE3) [Leoni 2022]
Purification in Haloquadratum walsbyi: recombinant expression of His5-tagged enzyme in Escherichia coli strain Origami (DE3) by nickel affinity chromatography, dialysis, and ultrafiltration [Leoni 2022]
Application in Haloquadratum walsbyi: potential industrial application of amylomaltases from extremophilic Bacteria and Archaea, overview [Leoni 2021]; synthesis (starch modifications and synthesis of cycloamyloses (CAs) for applicative purposes, detailed overview) [Leoni 2021]
Names used in Haloquadratum walsbyi: 4alpha-GTase [Leoni 2021]; amylomaltase [Leoni 2021, Leoni 2022]; MalQ [Leoni 2021]; prokaryotic 4-alpha-glucanotransferase [Leoni 2021]; Hw-A [Leoni 2022]

References:
[Park 2007a] Park, H.S.; Park, J.T.; Kang, H.K.; Cha, H.; Kim, D.S.; Kim, J.W.; Park, K.H. TreX from Sulfolobus solfataricus ATCC 35092 displays isoamylase and 4-alpha-glucanotransferase activities (2007), Biosci. Biotechnol. Biochem., 71, 1348-1352.
[Bang 2006] Bang, B.; Kim, H.; Kim, H.; Baik, M.; Ahn, S.; Kim, C.H.; Park, C. Cloning and overexpression of 4-alpha-glucanotransferase from Thermus brockianus (TBGT) in E. coli (2006), J. Microbiol. Biotechnol., 16, 1809-1813.
[Kang 2008] Kang, H.K.; Cha, H.; Yang, T.J.; Park, J.T.; Lee, S.; Kim, Y.W.; Auh, J.H.; Okada, Y.; Kim, J.W.; Cha, J.; Kim, C.H.; Park, K.H. Enzymatic synthesis of dimaltosyl-beta-cyclodextrin via a transglycosylation reaction using TreX, a Sulfolobus solfataricus P2 debranching enzyme (2008), Biochem. Biophys. Res. Commun., 366, 98-103.
[Lee 2008a] Lee, C.K.; Le, Q.T.; Kim, Y.H.; Shim, J.H.; Lee, S.J.; Park, J.H.; Lee, K.P.; Song, S.H.; Auh, J.H.; Lee, S.J.; Park, K.H. Enzymatic synthesis and properties of highly branched rice starch amylose and amylopectin cluster (2008), J. Agric. Food Chem., 56, 126-131.
[Park 2008] Park, J.; Park, H.; Kang, H.; Hong, J.; Cha, H.; Woo, E.; Kim, J.; Kim, M.; Boos, W.; Lee, S.; Park, K. Oligomeric and functional properties of a debranching enzyme (TreX) from the archaeon Sulfolobus solfataricus P2 (2008), Biocatal. Biotransform., 26, 76-85.
[Lee 2008b] Lee, K.Y.; Kim, Y.R.; Park, K.H.; Lee, H.G. Rheological and gelation properties of rice starch modified with 4-alpha-glucanotransferase (2008), Int. J. Biol. Macromol., 42, 298-304.
[Seo 2007] Seo, N.S.; Roh, S.A.; Auh, J.H.; Park, J.H.; Kim, Y.R.; Park, K.H. Structural characterization of rice starch in rice cake modified by Thermus scotoductus 4-alpha-glucanotransferase (TS alpha GTase) (2007), J. Food Sci., 72, C331-C336.
[Woo 2008] Woo, E.J.; Lee, S.; Cha, H.; Park, J.T.; Yoon, S.M.; Song, H.N.; Park, K.H. Structural Insight into the Bifunctional Mechanism of the Glycogen-debranching Enzyme TreX from the Archaeon Sulfolobus solfataricus (2008), J. Biol. Chem., 283, 28641-28648.
[Choi 2010] Choi, C.; Kim, J.; Park, C.; Park, K.; Kyung, M.; Park, J.; Lee, C.; Kim, Y.; Lee, J.; Park, S.; Shim, J.; Li, X. Enzymatic biosynthesis of a puerarincycloamylose inclusion complex by 4-alpha-glucanotransferase and maltogenic amylase (2010), Biocatal. Biotransform., 28, 209-214.
[Jung 2011] Jung, J.; Jung, T.; Seo, D.; Yoon, S.; Choi, H.; Park, B.; Park, C.; Woo, E. Structural and functional analysis of substrate recognition by the 250s loop in amylomaltase from Thermus brockianus (2011), Proteins, 79, 633-644.
[Nimpiboon 2020] Nimpiboon, P.; Tumhom, S.; Nakapong, S.; Pongsawasdi, P. Amylomaltase from Thermus filiformis expression in Saccharomyces cerevisiae and its use in starch modification (2020), J. Appl. Microbiol., 129, 1287-1296.
[Leoni 2021] Leoni, C.; Gattulli, B.A.R.; Pesole, G.; Ceci, L.R.; Volpicella, M. Amylomaltases in extremophilic microorganisms (2021), Biomolecules, 11, 1335.
[Leoni 2022] Leoni, C.; Manzari, C.; Tran, H.; Golyshin, P.N.; Pesole, G.; Volpicella, M.; Ceci, L.R. Identification of an amylomaltase from the halophilic archaeon Haloquadratum walsbyi by functional metagenomics structural and functional insights (2022), Life, 12, 85.
[Krusong 2022] Krusong, K.; Ismail, A.; Wangpaiboon, K.; Pongsawasdi, P. Production of large-ring cyclodextrins by amylomaltases (2022), Molecules, 27, 1446.